Reaction: Iloprost + Prostacyclin receptor <-> Receptor-ligand complex (SABIO-RK)

Homo sapiens: enzyme, PTGIR (P43119). Source: Discovery and preliminary evaluation of 5-(4-phenylbenzyl)oxazole-4-carboxamides as prostacyclin receptor antagonists (PMID 17239589).
  Prostacyclin receptor + Iloprost => Receptor-ligand complex; tissue platelet; inhibited by 5-[[4-(3-Acetamidophenyl)phenyl]methyl]-N-(2-phenylpropyl)-1,3-oxazole-4-carboxamide
  Iloprost + Prostacyclin receptor => Receptor-ligand complex; tissue platelet; inhibited by 5-[[4-(3-Acetamidophenyl)phenyl]methyl]-N-benzyl-1,3-oxazole-4-carboxamide
  Iloprost + Prostacyclin receptor => Receptor-ligand complex; tissue platelet; inhibited by 5-[[4-(3-Acetamidophenyl)phenyl]methyl]-N-(1-phenylethyl)-1,3-oxazole-4-carboxamide
  Iloprost + Prostacyclin receptor => Receptor-ligand complex; tissue platelet; inhibited by 5-[[4-(3-Acetamidophenyl)phenyl]methyl]-N-[(1S,2R)-2-phenylcyclopropyl]-1,3-oxazole-4-carboxamide
  Iloprost + Prostacyclin receptor => Receptor-ligand complex; tissue platelet; inhibited by 5-[[4-(3-Acetamidophenyl)phenyl]methyl]-N-[(2S)-2-phenylpropyl]-1,3-oxazole-4-carboxamide
  Iloprost + Prostacyclin receptor => Receptor-ligand complex; tissue platelet; inhibited by 5-[[4-(3-Acetamidophenyl)phenyl]methyl]-N-methyl-N-(2-phenylethyl)-1,3-oxazole-4-carboxamide
  Prostacyclin receptor + Iloprost => Receptor-ligand complex; tissue platelet; inhibited by 5-[[4-(3-Acetamidophenyl)phenyl]methyl]-N-[(2R)-2-phenylpropyl]-1,3-oxazole-4-carboxamide
  Iloprost + Prostacyclin receptor => Receptor-ligand complex; tissue platelet; inhibited by (2R)-2-[[5-[[4-(3-Acetamidophenyl)phenyl]methyl]-1,3-oxazole-4-carbonyl]amino]-3-phenylpropanoic acid
  Prostacyclin receptor + Iloprost => Receptor-ligand complex; tissue platelet; inhibited by (2S)-2-[[5-[[4-(3-Acetamidophenyl)phenyl]methyl]-1,3-oxazole-4-carbonyl]amino]-3-phenylpropanoic acid
  Prostacyclin receptor + Iloprost => Receptor-ligand complex; tissue platelet; inhibited by 5-[[4-(3-Acetamidophenyl)phenyl]methyl]-N-(2-pyridin-2-ylethyl)-1,3-oxazole-4-carboxamide
  Iloprost + Prostacyclin receptor => Receptor-ligand complex; tissue platelet; inhibited by 5-[[4-(3-Acetamidophenyl)phenyl]methyl]-N-(2-pyridin-3-ylethyl)-1,3-oxazole-4-carboxamide
  Iloprost + Prostacyclin receptor => Receptor-ligand complex; tissue platelet; inhibited by 5-[[4-(3-Acetamidophenyl)phenyl]methyl]-N-phenyl-1,3-oxazole-4-carboxamide
  Prostacyclin receptor + Iloprost => Receptor-ligand complex; tissue platelet; inhibited by 5-[[4-(3-Acetamidophenyl)phenyl]methyl]-N-methyl-1,3-oxazole-4-carboxamide
  Prostacyclin receptor + Iloprost => Receptor-ligand complex; tissue platelet; inhibited by 5-[[4-(3-Acetamidophenyl)phenyl]methyl]-N-propan-2-yl-1,3-oxazole-4-carboxamide
  Prostacyclin receptor + Iloprost => Receptor-ligand complex; tissue platelet; inhibited by 5-[[4-(3-Acetamidophenyl)phenyl]methyl]-N-[2-(dimethylamino)ethyl]-1,3-oxazole-4-carboxamide
  Prostacyclin receptor + Iloprost => Receptor-ligand complex; tissue platelet; inhibited by 5-[[4-(3-Acetamidophenyl)phenyl]methyl]-N-(2-pyridin-4-ylethyl)-1,3-oxazole-4-carboxamide
  Prostacyclin receptor + Iloprost => Receptor-ligand complex; tissue platelet; inhibited by 5-[[4-(3-Acetamidophenyl)phenyl]methyl]-N-(2-phenylethyl)-1,3-oxazole-4-carboxamide
  Prostacyclin receptor + Iloprost => Receptor-ligand complex; tissue platelet; inhibited by 5-[[4-(3-Acetamidophenyl)phenyl]methyl]-N-(1-phenylethyl)-1,3-oxazole-4-carboxamide
  Prostacyclin receptor + Iloprost => Receptor-ligand complex; tissue platelet; inhibited by 5-[[4-(3-Acetamidophenyl)phenyl]methyl]-N-methyl-N-(2-phenylethyl)-1,3-oxazole-4-carboxamide
  Prostacyclin receptor + Iloprost => Receptor-ligand complex; tissue platelet; inhibited by 5-[[4-(3-Acetamidophenyl)phenyl]methyl]-N-[(1S,2R)-2-phenylcyclopropyl]-1,3-oxazole-4-carboxamide
  Prostacyclin receptor + Iloprost => Receptor-ligand complex; tissue platelet; inhibited by 5-[[4-(3-Acetamidophenyl)phenyl]methyl]-N-[(2S)-2-phenylpropyl]-1,3-oxazole-4-carboxamide
  Iloprost + Prostacyclin receptor => Receptor-ligand complex; tissue platelet; inhibited by (2S)-2-[[5-[[4-(3-Acetamidophenyl)phenyl]methyl]-1,3-oxazole-4-carbonyl]amino]-3-phenylpropanoic acid
  Iloprost + Prostacyclin receptor => Receptor-ligand complex; tissue platelet; inhibited by 5-[[4-(3-Acetamidophenyl)phenyl]methyl]-N-(2-pyridin-2-ylethyl)-1,3-oxazole-4-carboxamide
  Prostacyclin receptor + Iloprost => Receptor-ligand complex; tissue platelet; inhibited by 5-[[4-(3-Acetamidophenyl)phenyl]methyl]-N-(2-pyridin-3-ylethyl)-1,3-oxazole-4-carboxamide
  Prostacyclin receptor + Iloprost => Receptor-ligand complex; tissue platelet; inhibited by 5-[[4-(3-Acetamidophenyl)phenyl]methyl]-N-phenyl-1,3-oxazole-4-carboxamide
  Iloprost + Prostacyclin receptor => Receptor-ligand complex; tissue platelet; inhibited by 5-[[4-(3-Acetamidophenyl)phenyl]methyl]-N-methyl-1,3-oxazole-4-carboxamide
  Iloprost + Prostacyclin receptor => Receptor-ligand complex; tissue platelet; inhibited by 5-[[4-(3-Acetamidophenyl)phenyl]methyl]-N-propan-2-yl-1,3-oxazole-4-carboxamide
  Iloprost + Prostacyclin receptor => Receptor-ligand complex; tissue platelet; inhibited by 5-[[4-(3-Acetamidophenyl)phenyl]methyl]-N-[2-(dimethylamino)ethyl]-1,3-oxazole-4-carboxamide